Emopamil
KEGG compound C13766

Properties:
Formula: C23H30N2
Exact mass: 334.2409
Mol weight: 334.50

Cross-references:
CAS: 78370-13-5
PubChem: 854014
ChEBI: 34736
J-GLOBAL: J22.782J
